A lipid-related gene of Caenorhabditis elegans (LIPID MAPS Proteome Database).

EC Number: 2.4.1.265
Reactome pathways: Asparagine N-linked glycosylation; Biosynthesis of the N-glycan precursor (dolichol lipid-linked oligosaccharide, LLO) and transfer to a nascent protein; Metabolism of proteins; Post-translational protein modification
GO function: endonuclease activity (IEA); transferase activity, transferring hexosyl groups (IEA)
GO process: DNA repair (IEA); protein glycosylation (IEA)
GO component: endoplasmic reticulum membrane (IEA); integral component of membrane (IEA)
Domains: Bifunctional dolichyl-P-Glc:Glc1Man9GlcNAc2-PP-dolichyl glucosyltransferase/endonuclease V; Endonuclease V; Glycosyl transferase, ALG6/ALG8

Name of this entry: algn-8, Protein C08H9.3 (Caenorhabditis elegans).